CEP131: pathway-derived functional interactions
Reactome functional interaction network. Organism: Homo sapiens.

- CEP131 acts on [catalysis] RAB8A.
- CEP131 is acted on by [activation] SEPTIN2.
- CEP131 is acted on by [catalysis, same complex, shared input] PLK1.
- CEP131 is functionally linked, without direction, to [same complex, shared input] AHI1, AJUBA, B9D1, B9D2, BORA, C2CD3, CC2D2A, CEP164, CEP83, CEP89, FBF1, HMMR, MARK4, MKS1, MZT1, MZT2A, MZT2B, NEDD1, NME7, NPHP1, NPHP4, NUMA1, RAB11A, RAB3IP, RPGRIP1L, SCLT1, TCTN1, TCTN2, TCTN3, TMEM216, TMEM67, TPX2, TTBK2, TUBG1, TUBG2, TUBGCP2, TUBGCP3, TUBGCP4, TUBGCP5, TUBGCP6.
- CEP131 is functionally linked, without direction, to [same complex] ACTR1A, AKAP9, ALMS1, AURKA, CCP110, CDK1, CDK5RAP2, CEP135, CEP152, CEP162, CEP192, CEP250, CEP290, CEP41, CEP43, CEP57, CEP63, CEP70, CEP72, CEP76, CEP78, CEP97, CETN2, CKAP5, CLASP1, CNTRL, CPAP, CSNK1D, CSNK1E, DCTN1, DCTN2, DCTN3, DYNC1H1, DYNC1I2, DYNLL1, HAUS1, HAUS2, HAUS3, HAUS4, HAUS5, HAUS6, HAUS7, HAUS8, HSP90AA1, IQCB1, KIF24, MAPRE1, NDE1, NEK2, NINL, ODF2, OFD1, PAFAH1B1, PCM1, PCNT, PLK4, PPP2R1A, PRKACA, PRKAR2B, SDCCAG8, SFI1, SSNA1, TUBA1A, TUBA4A, TUBB, TUBB4A, TUBB4B, YWHAE, YWHAG.